Spermidine biosynthesis in Archaeoglobus fulgidus (strain ATCC 49558 / DSM 4304 / JCM 9628 / NBRC 100126 / VC-16)

Class: Amine and polyamine biosynthesis

Sub-pathway: spermidine from putrescine
Step 1 of 1: Polyamine aminopropyltransferase, gene speE (AF_2334), UniProt O27950, EC 2.5.1.16
  S-adenosyl 3-(methylsulfanyl)propylamine + putrescine = S-methyl-5'-thioadenosine + spermidine + H(+) [RHEA:12721]
  Location: Cytoplasm
  Evidence for the pathway: by sequence model
